monomethylsqualene (cpd24258) in ModelSEED biochemistry

formula C31H52, charge 0, mass 424.0; SMILES C=C(C)C(C)CC/C(C)=C\CC/C(C)=C/CC/C=C(/C)CC/C=C(\C)CCC=C(C)C; InChIKey ANCCRFGXJYBRIW-HONCBSOGSA-N

Synonyms: 3-methyl-1,2-didehydro-2,3-dihydrosqualene

MetaCyc CPD-14263

Formed in:
- S-Adenosyl-L-methionine + Supraene <=> S-Adenosyl-homocysteine + H+ + monomethylsqualene (rxn23542, EC 2.1.1.-)
Consumed in:
- S-Adenosyl-L-methionine + monomethylsqualene <=> S-Adenosyl-homocysteine + H+ + dimethylsqualene (rxn23543, EC 2.1.1.-)